MNXR119918: reaction in the MetaNetX namespace

Reaction: a sulfine (MNXM148849) + a reduced two electron carrier (MNXM36) = an S-alkylsulfenate (MNXM737192) + Acceptor (MNXM8975)
Not balanced or not checked.
Compounds:
- a sulfine (MNXM148849; metacycM:Sulfines), CHOS*, charge 0, SMILES [*]/C=[S+]/[O-]
- a reduced two electron carrier (MNXM36; metacycM:Donor-H2), H4*, charge 0, SMILES [H][*]([H])([H])[H]
- an S-alkylsulfenate (MNXM737192; metacycM:Alkyl-Sulfenates), CH3OS*, charge 0, SMILES [*]CSO
- Acceptor (MNXM8975; keggC:C00028)
EC numbers: 1.1

The same reaction in each source database:
- MetaCyc RXN-16177: an S-alkylsulfenate + an oxidized electron carrier = a sulfine + a reduced two electron carrier
